Organism: Homo sapiens
Source: DisGeNet, disease

Members (3):
GSTM1, GSTT1, IFNA2

Category: Raynaud Disease